Organism: Saccharomyces cerevisiae S288C

Components:
- AAR2 (A1 cistron-splicing factor AAR2, UniProt P32357)
- PRP8 (Pre-mRNA-splicing factor 8, UniProt P33334)
- SNU114 (Pre-mRNA-splicing factor SNU114, UniProt P36048)
- SMB1 (Small nuclear ribonucleoprotein-associated protein B, UniProt P40018)
- SMX2 (Small nuclear ribonucleoprotein G, UniProt P40204)
- SMD3 (Small nuclear ribonucleoprotein Sm D3, UniProt P43321)
- SMX3 (Small nuclear ribonucleoprotein F, UniProt P54999)
- SMD1 (Small nuclear ribonucleoprotein Sm D1, UniProt Q02260)
- SMD2 (Small nuclear ribonucleoprotein Sm D2, UniProt Q06217)
- SME1 (Small nuclear ribonucleoprotein E, UniProt Q12330)
- RNA URS0000514318_559292
- RNA URS000053F313_559292

Evidence: biological system reconstruction evidence based on inference from background scientific knowledge used in manual assertion (ECO:0005547)
References: PMID 11720285, PMID 17934474, PMID 21764848

Complex: U5 small nuclear ribonucleoprotein complex, AAR2 variant
Complex Portal accession: CPX-30
Also called: AAR2-U5 snRNP complex

A - presumably immature - form of the U5 snRNP (CPX-29), that is mainly found in the cytoplasm. AAR2 is mutually exclusive with BRR2, which is present in the form of U5 localized at the spliceosome. The spliceosome is a highly dynamic structure, assembled by sequential binding and release of the small nuclear RNAs and protein factors which removes intronic sequence from pre-mRNA.

Properties: The size of this form of U5 is 16S.

Gene Ontology: U5 snRNP (GO:0005682); spliceosomal snRNP assembly (GO:0000387); cytoplasm (GO:0005737)